Pathway figure: Postulated carbohydrate metabolism pathway of the proteins upregulated in DIM
Paper: Proteomic analysis unveils host-parasite interactions in Aedes togoi infected with Dirofilaria immitis and Brugia pahangi. Wei Yin Vinnie-Siow, et al. PLoS One. 2025;20(7). PMC12240324, F1
